MNXR205952: reaction in the MetaNetX namespace

Reaction: Levan [side 1] = Levan [side 2]
Mass and charge balanced. Transport between compartments.

The same reaction in each source database:
- VMH LEVAN1000tex: Levan, 1000 fructose units [extracellular] => Levan, 1000 fructose units [periplasm]
